Pathway: Siderophore biosynthesis
Organism: Staphylococcus aureus (strain MRSA ST398 / isolate S0385)

Class: Siderophore biosynthesis

Member: N-(2-amino-2-carboxyethyl)-L-glutamate synthase, gene sbnA (SAPIG0127), UniProt D2N3G7, EC 2.5.1.140
  O-phospho-L-serine + L-glutamate = N-[(2S)-2-amino-2-carboxyethyl]-L-glutamate + phosphate + H(+) [RHEA:52384]
  Cofactors: pyridoxal 5'-phosphate
  Evidence for the pathway: by similarity
